Organism: Mycobacterium avium (strain 104)

Sub-pathway: phenylpyruvate from prephenate
Step 1 of 1: Prephenate dehydratase, gene pheA (MAV_0188), UniProt A0Q994, EC 4.2.1.51
  prephenate + H(+) = 3-phenylpyruvate + CO2 + H2O [RHEA:21648]

Pathway: L-phenylalanine biosynthesis (amino-acid biosynthesis) in Mycobacterium avium (strain 104).
